MNXR156758: Exchange reaction for fluvastatin in intestinal lumen

Reaction: Fluvastatin (MNXM744699) [side 1] = Fluvastatin (MNXM744699) [side 2]
Mass and charge balanced. Transport between compartments.
Compounds:
- Fluvastatin (MNXM744699; biggM:fvs), C24H25FNNaO4, charge 0, SMILES CC(C)N1C2=CC=CC=C2C(C2=CC=C(F)C=C2)=C1C=CC(O)CC(O)CC(=O)O[Na]

The same reaction in each source database:
- BiGG EX_fvs_e (Exchange reaction for fluvastatin in intestinal lumen): Fluvastatin [model boundary] = Fluvastatin [extracellular]
- BiGG FVSitr: Fluvastatin [endoplasmic reticulum] = Fluvastatin [cytosol]
- BiGG FVSitx: Fluvastatin [peroxisome] = Fluvastatin [cytosol]
- BiGG FVStep (Efflux of fluvastatin from enterocytes into portal blood): Fluvastatin [extracellular] = Fluvastatin [cytosol]
